MONOMER-12982 (cpd27479) in ModelSEED biochemistry

Synonyms: a cleaved C5a anaphylatoxin (inactivated)

MetaCyc MONOMER-12982

Formed in:
- MONOMER-12980 <=> MONOMER-12982 (rxn18082, EC 3.4.21.110)
- H2O + MONOMER-12980 <=> MONOMER-12982 (rxn44876, EC 3.4.21.110)